Pathway: tRNA-queuosine biosynthesis
Organism: Caulobacter sp. (strain K31)

Class: tRNA modification

Member: S-adenosylmethionine:tRNA ribosyltransferase-isomerase, gene queA (Caul_2190), UniProt B0T8H5, EC 2.4.99.17
  7-aminomethyl-7-carbaguanosine(34) in tRNA + S-adenosyl-L-methionine = epoxyqueuosine(34) in tRNA + adenine + L-methionine + 2 H(+) [RHEA:32155]
  Location: Cytoplasm
  Function: Transfers and isomerizes the ribose moiety from AdoMet to the 7-aminomethyl group of 7-deazaguanine (preQ1-tRNA) to give epoxyqueuosine (oQ-tRNA).
  Evidence for the pathway: by sequence model
Member: NADPH-dependent 7-cyano-7-deazaguanine reductase, gene queF (Caul_3756), UniProt B0T8W6, EC 1.7.1.13
  7-aminomethyl-7-carbaguanine + 2 NADP(+) = 7-cyano-7-carbaguanine + 2 NADPH + 3 H(+) [RHEA:13409]
  Location: Cytoplasm
  Evidence for the pathway: by sequence model
